2-Acyl-sn-glycero-3-phosphoglycerol octadecanoyl (cpd15348) in ModelSEED biochemistry

formula C24H48O9P, charge -1, mass 511.0

BiGG 2agpg180

Formed in:
- 2-Acyl-sn-glycero-3-phosphoglycerol octadecanoyl [outside] <=> 2-Acyl-sn-glycero-3-phosphoglycerol octadecanoyl [inside] (rxn07958)
- H2O + Phosphatidylglycerol dioctadecanoyl <=> H+ + ocdca + 2-Acyl-sn-glycero-3-phosphoglycerol octadecanoyl (rxn09142, EC 3.1.1.32)
Consumed in:
- ATP + ocdca + 2-Acyl-sn-glycero-3-phosphoglycerol octadecanoyl <=> PPi + AMP + Phosphatidylglycerol dioctadecanoyl (rxn07965, EC 2.3.1.40)
- 2-Acyl-sn-glycero-3-phosphoglycerol octadecanoyl + Phosphatidylglycerol dioctadecanoyl <=> Glycerophosphoglycerol + acyl phosphatidylglycerol octadecanoyl (rxn08836)
- H2O + 2-Acyl-sn-glycero-3-phosphoglycerol octadecanoyl <=> H+ + ocdca + Glycerophosphoglycerol (rxn08850, EC 3.1.1.5)